Reaction: acetyl-CoA (MNXM1104266) + 2-phenylethylamine (MNXM660) = H(+) (MNXM1) + N-(2-phenylethyl)acetamide (MNXM4054) + CoA (MNXM727276)
Mass and charge balanced.
Compounds:
- acetyl-CoA (MNXM1104266; chebi:57288), C23H34N7O17P3S, charge -4, SMILES CC(=O)SCCNC(=O)CCNC(=O)[C@H](O)C(C)(C)COP(=O)([O-])OP(=O)([O-])OC[C@H]1O[C@@H](N2C=NC3=C2N=CN=C3N)[C@H](O)[C@@H]1OP(=O)([O-])[O-]
- 2-phenylethylamine (MNXM660; chebi:225237), C8H12N, charge 1, SMILES [NH3+]CCC1=CC=CC=C1
- H(+) (MNXM1; mnx:PROTON), H, charge 1, SMILES [H+]
- N-(2-phenylethyl)acetamide (MNXM4054; chebi:18177), C10H13NO, charge 0, SMILES CC(=O)NCCC1=CC=CC=C1
- CoA (MNXM727276; chebi:57287), C21H32N7O16P3S, charge -4, SMILES CC(C)(COP(=O)([O-])OP(=O)([O-])OC[C@H]1O[C@@H](N2C=NC3=C2N=CN=C3N)[C@H](O)[C@@H]1OP(=O)([O-])[O-])[C@@H](O)C(=O)NCCC(=O)NCCS

The same reaction in each source database:
- Rhea: 2-phenylethylamine + acetyl-CoA = N-(2-phenylethyl)acetamide + CoA + H(+)
- SABIO-RK: Acetyl-CoA + 2-Phenylethylamine = Coenzyme A + N-Acetylphenylethylamine

Names: aralkylamine N-acetyltransferase
EC numbers: 2.3.1.87 (aralkylamine N-acetyltransferase)
Source identifiers: Rhea 66148, SABIO-RK 14678
MetaNetX MNXR172513
